Glucose (part 7 of 14)
Rattus norvegicus, Comparative Toxicogenomics Database, MeSH D005947

- Resveratrol inhibits the reaction [[Oxygen deficiency co-treated with Glucose deficiency co-treated with Oxygen] results in increased expression of STAT3 mRNA] (PMID 23421680)
- Resveratrol inhibits the reaction [[Oxygen deficiency co-treated with Glucose deficiency co-treated with Oxygen] results in increased expression of STAT3 protein] (PMID 23421680)
- zinc protoporphyrin inhibits the reaction [cobaltiprotoporphyrin inhibits the reaction [Glucose results in decreased phosphorylation of STAT3 protein]] (PMID 24810525)
- zinc protoporphyrin inhibits the reaction [Propofol inhibits the reaction [Glucose results in decreased phosphorylation of STAT3 protein]] (PMID 24810525)
- formononetin inhibits the reaction [Glucose results in decreased expression of TFAM mRNA] (PMID 37944786)
- [Glucose deficiency co-treated with Galactose co-treated with Pyruvic Acid] results in increased expression of TFAM protein (PMID 25997894)
- Inositol inhibits the reaction [Glucose results in decreased expression of TFAM protein] (PMID 35243728)
- [Oxygen deficiency co-treated with Glucose deficiency] results in decreased expression of TFAM protein (PMID 36806343)
- qishen yiqi inhibits the reaction [[Oxygen deficiency co-treated with Glucose deficiency] results in decreased expression of TFAM protein] (PMID 36806343)
- formononetin inhibits the reaction [Glucose results in decreased expression of TFB2M mRNA] (PMID 37944786)
- Glucosamine promotes the reaction [Glucose results in increased expression of TGFA mRNA] (PMID 1518840)
- [Glucose co-treated with Glucosamine] results in increased expression of TGFA protein (PMID 1518840)
- 2-(2-amino-3-methoxyphenyl)-4H-1-benzopyran-4-one inhibits the reaction [Glucose results in increased expression of TGFB1 mRNA] (PMID 16572112)
- 2-(2-amino-3-methoxyphenyl)-4H-1-benzopyran-4-one inhibits the reaction [Glucose results in increased expression of TGFB1 protein] (PMID 31838053)
- 4-(2-aminoethyl)benzenesulfonylfluoride inhibits the reaction [Glucose results in increased expression of TGFB1 mRNA] (PMID 22031849)
- Acetylcysteine inhibits the reaction [Glucose results in increased expression of TGFB1 mRNA] (PMID 23159718)
- Acetylcysteine inhibits the reaction [Glucose results in increased expression of TGFB1 protein] (PMID 23159718)
- [Aldosterone co-treated with Glucose] results in increased secretion of TGFB1 protein (PMID 18682491)
- Aldosterone promotes the reaction [Glucose results in increased expression of TGFB1 mRNA] (PMID 18682491)
- Calcitriol inhibits the reaction [[Lipopolysaccharides co-treated with Glucose] results in increased secretion of TGFB1 protein] (PMID 21788014)
- Curcumin analog inhibits the reaction [Glucose results in increased expression of TGFB1 mRNA] (PMID 28700904)
- Curcumin inhibits the reaction [Glucose results in increased expression of TGFB1 mRNA] (PMID 28700904)
- Dinoprostone inhibits the reaction [Glucose results in increased expression of TGFB1 mRNA] (PMID 8877289)
- diphenyleneiodonium inhibits the reaction [Glucose results in increased expression of TGFB1 protein] (PMID 31838053)
- diphenyliodonium inhibits the reaction [Glucose results in increased expression of TGFB1 mRNA] (PMID 16572112)
- Enalapril inhibits the reaction [[Aldosterone co-treated with Glucose] results in increased secretion of TGFB1 protein] (PMID 18682491)
- Enalapril inhibits the reaction [Aldosterone promotes the reaction [Glucose results in increased expression of TGFB1 mRNA]] (PMID 18682491)
- [Eplerenone co-treated with Enalapril] inhibits the reaction [[Aldosterone co-treated with Glucose] results in increased secretion of TGFB1 protein] (PMID 18682491)
- [Eplerenone co-treated with Enalapril] inhibits the reaction [Aldosterone promotes the reaction [Glucose results in increased expression of TGFB1 mRNA]] (PMID 18682491)
- Eplerenone inhibits the reaction [[Aldosterone co-treated with Glucose] results in increased secretion of TGFB1 protein] (PMID 18682491)
- Eplerenone inhibits the reaction [Aldosterone promotes the reaction [Glucose results in increased expression of TGFB1 mRNA]] (PMID 18682491)
- farrerol inhibits the reaction [Glucose results in increased expression of TGFB1 protein] (PMID 31838053)
- fatostatin inhibits the reaction [Glucose results in increased expression of TGFB1 mRNA] (PMID 22031849)
- Glycyrrhizic Acid inhibits the reaction [Glucose results in increased expression of TGFB1 protein] (PMID 25162824)
- linderalactone inhibits the reaction [Glucose results in increased expression of TGFB1 mRNA] (PMID 37757635)
- [Lipopolysaccharides co-treated with Glucose] results in increased secretion of TGFB1 protein (PMID 21788014)
- LY2109761 inhibits the reaction [Glucose results in increased expression of TGFB1 protein] (PMID 31838053)
- manumycin inhibits the reaction [Glucose results in increased expression of TGFB1 mRNA] (PMID 16572112)
- Resveratrol inhibits the reaction [Glucose results in increased expression of TGFB1 protein] (PMID 25559857, 26891083)
- Superoxides affects the reaction [Glucose results in increased expression of TGFB1 mRNA] (PMID 16572112)
- UCP1 protein inhibits the reaction [Glucose results in increased expression of TGFB1 mRNA] (PMID 11050244)
- Y 27632 inhibits the reaction [Glucose results in increased expression of TGFB1 protein] (PMID 23376009)
- Glucose inhibits the reaction [Dietary Fats results in increased expression of THBS1 protein] (PMID 21394550)
- Artesunate inhibits the reaction [Glucose results in increased expression of TLR4 protein] (PMID 30031708)
- [Oxygen deficiency co-treated with Glucose deficiency] affects the expression of TMEM123 mRNA (PMID 23637816)
- 2-(4-morpholinyl)-8-phenyl-4H-1-benzopyran-4-one inhibits the reaction [trigonelline inhibits the reaction [[Oxygen deficiency co-treated with Glucose deficiency] results in increased expression of TNF protein]] (PMID 31935362)
- 3,3',4,5'-tetrahydroxystilbene inhibits the reaction [Glucose results in increased expression of TNF mRNA] (PMID 31323227)
- Artesunate inhibits the reaction [Glucose results in increased expression of TNF mRNA] (PMID 30031708)
- Artesunate inhibits the reaction [Glucose results in increased secretion of TNF protein] (PMID 30031708)
- Atorvastatin inhibits the reaction [TNF protein results in increased oxidation of Glucose] (PMID 22343369)
- Calcitriol inhibits the reaction [[Lipopolysaccharides co-treated with Glucose] results in increased secretion of TNF protein] (PMID 21788014)
- Curcumin analog inhibits the reaction [Glucose results in increased expression of TNF mRNA] (PMID 28700904)
- Curcumin inhibits the reaction [Glucose results in increased expression of TNF mRNA] (PMID 28700904)
- Ellagic Acid inhibits the reaction [Glucose results in increased expression of TNF protein] (PMID 24877639)
- ethyl 6-(N-(2-chloro-4-fluorophenyl)sulfamoyl)cyclohex-1-ene-1-carboxylate inhibits the reaction [Glucose results in increased secretion of TNF protein] (PMID 30031708)
- farrerol inhibits the reaction [Glucose results in increased expression of TNF mRNA] (PMID 31838053)
- farrerol inhibits the reaction [Glucose results in increased secretion of TNF protein] (PMID 31838053)
- Gallic Acid inhibits the reaction [Glucose results in increased secretion of TNF protein] (PMID 26341651)
- linderalactone inhibits the reaction [Glucose results in increased expression of TNF mRNA] (PMID 37757635)
- [Lipopolysaccharides co-treated with Glucose] results in increased secretion of TNF protein (PMID 21788014)
- morroniside inhibits the reaction [Glucose results in increased secretion of TNF protein] (PMID 32643284)
- [Oxygen deficiency co-treated with Glucose deficiency] results in increased expression of TNF protein (PMID 31935362)
- prolinedithiocarbamate inhibits the reaction [Glucose results in increased secretion of TNF protein] (PMID 30031708)
- Quercetin inhibits the reaction [Glucose results in increased expression of TNF mRNA] (PMID 23770986)
- Quercetin inhibits the reaction [Glucose results in increased expression of TNF protein] (PMID 23770986)
- S-4-bromobenzylglutathione cyclopentyl diester inhibits the reaction [morroniside inhibits the reaction [Glucose results in increased secretion of TNF protein]] (PMID 32643284)
- TNF protein results in increased oxidation of Glucose (PMID 22343369)
- trigonelline inhibits the reaction [[Oxygen deficiency co-treated with Glucose deficiency] results in increased expression of TNF protein] (PMID 31935362)
- [Glucose deficiency co-treated with Galactose co-treated with Pyruvic Acid] inhibits the reaction [Doxorubicin results in increased expression of TP53 protein] (PMID 25997894)
- [Oxygen deficiency co-treated with Glucose deficiency] results in increased expression of TP53 protein (PMID 23451161)
- TP53 protein affects the susceptibility to [Oxygen deficiency co-treated with Glucose deficiency] (PMID 23451161)
- Chlorogenic Acid inhibits the reaction [Glucose results in increased expression of TRAF2 protein] (PMID 34801538)
- TSPAN7 protein results in decreased susceptibility to [Oxygen deficiency co-treated with Glucose deficiency] (PMID 21124846)
- TUBA1A protein results in decreased susceptibility to [Oxygen deficiency co-treated with Glucose deficiency] (PMID 21124846)
- 8-Bromo Cyclic Adenosine Monophosphate inhibits the reaction [Glucose results in decreased expression of TXN1 protein] (PMID 20453393)
- 8-bromocyclic GMP inhibits the reaction [Glucose results in decreased expression of TXN1 protein] (PMID 20453393)
- Dipyridamole inhibits the reaction [Glucose results in decreased expression of TXN1 protein] (PMID 20453393)
- KT 5823 inhibits the reaction [Dipyridamole inhibits the reaction [Glucose results in decreased expression of TXN1 protein]] (PMID 20453393)
- N-(2-(4-bromocinnamylamino)ethyl)-5-isoquinolinesulfonamide inhibits the reaction [Dipyridamole inhibits the reaction [Glucose results in decreased expression of TXN1 protein]] (PMID 20453393)
- Allopurinol inhibits the reaction [Glucose results in increased expression of TXNIP protein] (PMID 23647015)
- Quercetin inhibits the reaction [Glucose results in increased expression of TXNIP protein] (PMID 23647015)
- rhodioloside inhibits the reaction [Glucose results in increased expression of TXNIP protein] (PMID 29031534)
- TXNIP mRNA promotes the reaction [Glucose results in increased expression of TXNIP protein] (PMID 23647015, 23647015)
- TXNIP mRNA results in increased susceptibility to Glucose (PMID 23647015)
- [Glucose co-treated with gastrodin] affects the expression of TXNRD1 mRNA (PMID 33764184)
- UCP1 protein inhibits the reaction [Glucose results in increased chemical synthesis of Dinoprostone] (PMID 14514642)
- UCP1 protein inhibits the reaction [Glucose results in increased chemical synthesis of Reactive Oxygen Species] (PMID 14514642)
- UCP1 protein results in decreased susceptibility to Glucose (PMID 11050244)
- 3-methyladenine affects the reaction [N-(1,3-benzodioxol-5-ylmethyl)-2,6-dichlorobenzamide affects the reaction [Glucose affects the phosphorylation of ULK1 protein]] (PMID 29128638)
- bafilomycin A1 affects the reaction [N-(1,3-benzodioxol-5-ylmethyl)-2,6-dichlorobenzamide affects the reaction [Glucose affects the phosphorylation of ULK1 protein]] (PMID 29128638)
- N-(1,3-benzodioxol-5-ylmethyl)-2,6-dichlorobenzamide affects the reaction [Glucose affects the phosphorylation of ULK1 protein] (PMID 29128638)
- Sirolimus affects the reaction [N-(1,3-benzodioxol-5-ylmethyl)-2,6-dichlorobenzamide affects the reaction [Glucose affects the phosphorylation of ULK1 protein]] (PMID 29128638)
- ULK1 protein affects the reaction [Glucose affects the phosphorylation of ULK1 protein] (PMID 29128638)
- ULK1 protein affects the reaction [N-(1,3-benzodioxol-5-ylmethyl)-2,6-dichlorobenzamide affects the reaction [Glucose affects the phosphorylation of ULK1 protein]] (PMID 29128638)
- Curcumin analog inhibits the reaction [Glucose results in increased expression of VCAM1 mRNA] (PMID 28700904)
- Curcumin inhibits the reaction [Glucose results in increased expression of VCAM1 mRNA] (PMID 28700904)
- Calcitriol inhibits the reaction [[Lipopolysaccharides co-treated with Glucose] results in decreased expression of VDR mRNA] (PMID 21788014)
- Calcitriol inhibits the reaction [[Lipopolysaccharides co-treated with Glucose] results in decreased expression of VDR protein] (PMID 21788014)
- [Lipopolysaccharides co-treated with Glucose] results in decreased expression of VDR mRNA (PMID 21788014)
- [Lipopolysaccharides co-treated with Glucose] results in decreased expression of VDR protein (PMID 21788014)
- [Linoleic Acid co-treated with Glucose] affects the reaction [Azoxymethane affects the expression of VEGFA protein] (PMID 22467055)
- manumycin inhibits the reaction [Glucose results in increased expression of VEGFA mRNA] (PMID 18569938)
- Resveratrol inhibits the reaction [Glucose results in increased expression of VEGFA protein] (PMID 26891083)
- Rosiglitazone inhibits the reaction [Glucose results in decreased expression of VEGFA mRNA] (PMID 19609456)
- Simvastatin inhibits the reaction [Glucose results in increased expression of VEGFA mRNA] (PMID 18569938)
- Simvastatin inhibits the reaction [Glucose results in decreased expression of WNT4 mRNA] (PMID 18004065)
- Simvastatin inhibits the reaction [Glucose results in decreased expression of WNT5A mRNA] (PMID 18004065)
- Chlorogenic Acid inhibits the reaction [Glucose results in increased expression of XBP1 mRNA] (PMID 34801538)
- Metformin inhibits the reaction [Glucose results in increased expression of XBP1 mRNA] (PMID 34801538)
- [XDH protein co-treated with Hypoxanthine] inhibits the reaction [Glucose results in increased abundance of Proteoglycans] (PMID 11801247)
- ZWINT protein results in decreased susceptibility to [Oxygen deficiency co-treated with Glucose deficiency] (PMID 21124846)

Effects on cell and tissue processes:
- diphenyleneiodonium inhibits the reaction [Glucose inhibits the reaction [Guanosine 5'-O-(3-Thiotriphosphate) inhibits the reaction [Colforsin results in increased activation of adenylate cyclase activity]]], in Embryo, Mammalian, Aorta, Thoracic, Muscle, Smooth, Vascular, Cell Line (PMID 18441196)
- diphenyleneiodonium inhibits the reaction [Glucose promotes the reaction [Colforsin results in increased activation of adenylate cyclase activity]], in Embryo, Mammalian, Aorta, Thoracic, Muscle, Smooth, Vascular, Cell Line (PMID 18441196)
- diphenyleneiodonium inhibits the reaction [Glucose promotes the reaction [Guanosine 5'-O-(3-Thiotriphosphate) results in increased activation of adenylate cyclase activity]], in Embryo, Mammalian, Aorta, Thoracic, Muscle, Smooth, Vascular, Cell Line (PMID 18441196)
- diphenyleneiodonium inhibits the reaction [Glucose promotes the reaction [Sodium Fluoride results in increased activation of adenylate cyclase activity]], in Embryo, Mammalian, Aorta, Thoracic, Muscle, Smooth, Vascular, Cell Line (PMID 18441196)
- Glucose inhibits the reaction [Guanosine 5'-O-(3-Thiotriphosphate) inhibits the reaction [Colforsin results in increased activation of adenylate cyclase activity]], in Embryo, Mammalian, Aorta, Thoracic, Muscle, Smooth, Vascular, Cell Line (PMID 18441196)
- Glucose promotes the reaction [Colforsin results in increased activation of adenylate cyclase activity], in Embryo, Mammalian, Aorta, Thoracic, Muscle, Smooth, Vascular, Cell Line (PMID 18441196)
- Glucose promotes the reaction [Guanosine 5'-O-(3-Thiotriphosphate) results in increased activation of adenylate cyclase activity], in Embryo, Mammalian, Aorta, Thoracic, Muscle, Smooth, Vascular, Cell Line (PMID 18441196)
- Glucose promotes the reaction [Sodium Fluoride results in increased activation of adenylate cyclase activity], in Embryo, Mammalian, Aorta, Thoracic, Muscle, Smooth, Vascular, Cell Line (PMID 18441196)
- 2-(4-morpholinyl)-8-phenyl-4H-1-benzopyran-4-one inhibits the reaction [trigonelline inhibits the reaction [[Oxygen deficiency co-treated with Glucose deficiency] results in decreased activation of protein kinase B activity]], in Hippocampus, Neurons, Cells, Cultured (PMID 31935362)
- Curcumin analog inhibits the reaction [Glucose results in increased activation of protein kinase B activity], in Myocytes, Cardiac, Cell Line (PMID 28700904)
- Curcumin analog inhibits the reaction [Glucose results in increased activation of protein kinase B activity], in Kidney, Cell Line (PMID 28700904)
- Curcumin inhibits the reaction [Glucose results in increased activation of protein kinase B activity], in Myocytes, Cardiac, Cell Line (PMID 28700904)
- Glucose results in decreased activation of protein kinase B activity, in Hepatocytes, Cells, Cultured (PMID 26964897)
- Glucose results in increased activation of protein kinase B activity, in Myocytes, Cardiac, Cell Line (PMID 28700904)
- Glucose results in increased activation of protein kinase B activity, in Kidney, Cell Line (PMID 28700904)
- [Oxygen deficiency co-treated with Glucose deficiency] results in decreased activation of protein kinase B activity, in Hippocampus, Neurons, Cells, Cultured (PMID 31935362)
- trigonelline inhibits the reaction [[Oxygen deficiency co-treated with Glucose deficiency] results in decreased activation of protein kinase B activity], in Hippocampus, Neurons, Cells, Cultured (PMID 31935362)
- diphenyleneiodonium inhibits the reaction [Glucose promotes the reaction [GCG protein results in increased adenylate cyclase-activating G protein-coupled receptor signaling pathway]], in Embryo, Mammalian, Aorta, Thoracic, Muscle, Smooth, Vascular, Cell Line (PMID 18441196)
- diphenyleneiodonium inhibits the reaction [Glucose promotes the reaction [Isoproterenol results in increased adenylate cyclase-activating G protein-coupled receptor signaling pathway]], in Embryo, Mammalian, Aorta, Thoracic, Muscle, Smooth, Vascular, Cell Line (PMID 18441196)
- Glucose promotes the reaction [GCG protein results in increased adenylate cyclase-activating G protein-coupled receptor signaling pathway], in Embryo, Mammalian, Aorta, Thoracic, Muscle, Smooth, Vascular, Cell Line (PMID 18441196)
- Glucose promotes the reaction [Isoproterenol results in increased adenylate cyclase-activating G protein-coupled receptor signaling pathway], in Embryo, Mammalian, Aorta, Thoracic, Muscle, Smooth, Vascular, Cell Line (PMID 18441196)
- Acetylcysteine inhibits the reaction [Glucose inhibits the reaction [AGT protein modified form results in increased adenylate cyclase-inhibiting G protein-coupled receptor signaling pathway]], in Embryo, Mammalian, Aorta, Thoracic, Muscle, Smooth, Vascular, Cell Line (PMID 18441196)
- Acetylcysteine inhibits the reaction [Glucose inhibits the reaction [atrial natriuretic factor (4-23)NH2, de-Gln(18)-de-Ser(19)-de-Gly(20,22)-de-Leu(21)- results in increased adenylate cyclase-inhibiting G protein-coupled receptor signaling pathway]], in Embryo, Mammalian, Aorta, Thoracic, Muscle, Smooth, Vascular, Cell Line (PMID 18441196)
- Acetylcysteine inhibits the reaction [Glucose inhibits the reaction [Oxotremorine results in increased adenylate cyclase-inhibiting G protein-coupled receptor signaling pathway]], in Embryo, Mammalian, Aorta, Thoracic, Muscle, Smooth, Vascular, Cell Line (PMID 18441196)
- alpha-Tocopherol inhibits the reaction [Glucose inhibits the reaction [AGT protein modified form results in increased adenylate cyclase-inhibiting G protein-coupled receptor signaling pathway]], in Embryo, Mammalian, Aorta, Thoracic, Muscle, Smooth, Vascular, Cell Line (PMID 18441196)
- alpha-Tocopherol inhibits the reaction [Glucose inhibits the reaction [atrial natriuretic factor (4-23)NH2, de-Gln(18)-de-Ser(19)-de-Gly(20,22)-de-Leu(21)- results in increased adenylate cyclase-inhibiting G protein-coupled receptor signaling pathway]], in Embryo, Mammalian, Aorta, Thoracic, Muscle, Smooth, Vascular, Cell Line (PMID 18441196)
- alpha-Tocopherol inhibits the reaction [Glucose inhibits the reaction [Oxotremorine results in increased adenylate cyclase-inhibiting G protein-coupled receptor signaling pathway]], in Embryo, Mammalian, Aorta, Thoracic, Muscle, Smooth, Vascular, Cell Line (PMID 18441196)
- diphenyleneiodonium inhibits the reaction [Glucose inhibits the reaction [AGT protein modified form results in increased adenylate cyclase-inhibiting G protein-coupled receptor signaling pathway]], in Embryo, Mammalian, Aorta, Thoracic, Muscle, Smooth, Vascular, Cell Line (PMID 18441196)
- diphenyleneiodonium inhibits the reaction [Glucose inhibits the reaction [atrial natriuretic factor (4-23)NH2, de-Gln(18)-de-Ser(19)-de-Gly(20,22)-de-Leu(21)- results in increased adenylate cyclase-inhibiting G protein-coupled receptor signaling pathway]], in Embryo, Mammalian, Aorta, Thoracic, Muscle, Smooth, Vascular, Cell Line (PMID 18441196)
- diphenyleneiodonium inhibits the reaction [Glucose inhibits the reaction [Oxotremorine results in increased adenylate cyclase-inhibiting G protein-coupled receptor signaling pathway]], in Embryo, Mammalian, Aorta, Thoracic, Muscle, Smooth, Vascular, Cell Line (PMID 18441196)
- Glucose inhibits the reaction [AGT protein modified form results in increased adenylate cyclase-inhibiting G protein-coupled receptor signaling pathway], in Embryo, Mammalian, Aorta, Thoracic, Muscle, Smooth, Vascular, Cell Line (PMID 18441196)
- Glucose inhibits the reaction [atrial natriuretic factor (4-23)NH2, de-Gln(18)-de-Ser(19)-de-Gly(20,22)-de-Leu(21)- results in increased adenylate cyclase-inhibiting G protein-coupled receptor signaling pathway], in Embryo, Mammalian, Aorta, Thoracic, Muscle, Smooth, Vascular, Cell Line (PMID 18441196)
- Glucose inhibits the reaction [Oxotremorine results in increased adenylate cyclase-inhibiting G protein-coupled receptor signaling pathway], in Embryo, Mammalian, Aorta, Thoracic, Muscle, Smooth, Vascular, Cell Line (PMID 18441196)
- arsenite inhibits the reaction [Glucose results in increased aerobic respiration], in Insulin-Secreting Cells, Cell Line (PMID 28956099)
- Glucose results in increased aerobic respiration, in Insulin-Secreting Cells, Cell Line (PMID 28956099)
- methylarsonite inhibits the reaction [Glucose results in increased aerobic respiration], in Insulin-Secreting Cells, Cell Line (PMID 28956099)
- [Glucose deficiency results in increased positive regulation of peptidyl-threonine phosphorylation] which results in increased AMP-activated protein kinase activity, in Muscle Fibers, Skeletal, Cell Line, Transformed (PMID 35577173)
- Glucose affects apoptotic DNA fragmentation, in Pancreas, Islets of Langerhans, Cells, Cultured (PMID 22643931)
- Glucose results in increased apoptotic DNA fragmentation, in Hepatocytes, Cells, Cultured (PMID 23192364)
- Glucose results in increased apoptotic DNA fragmentation, in PC12 Cells (PMID 22524206)
- manganese(III)-tetrakis(4-benzoic acid)porphyrin affects the reaction [Glucose affects apoptotic DNA fragmentation], in Pancreas, Islets of Langerhans, Cells, Cultured (PMID 22643931)
- naringenin inhibits the reaction [Glucose results in increased apoptotic DNA fragmentation], in Hepatocytes, Cells, Cultured (PMID 23192364)
- Quercetin inhibits the reaction [Glucose results in increased apoptotic DNA fragmentation], in PC12 Cells (PMID 22524206)
- sesamin inhibits the reaction [Glucose results in increased apoptotic DNA fragmentation], in PC12 Cells (PMID 22524206)
- 1,2-bis(2-aminophenoxy)ethane N,N,N',N'-tetraacetic acid acetoxymethyl ester inhibits the reaction [Glucose results in increased apoptotic process], in Embryo, Mammalian, Hippocampus, Neurons, Cells, Cultured (PMID 27234048)
- 2-(4-methoxyphenyl)ethyl-2-acetamido-2-deoxyglucopyranoside inhibits the reaction [[Oxygen co-treated with Glucose deficiency] results in increased apoptotic process], in Hippocampus, Neurons, Cells, Cultured (PMID 24726522)
- 2-(4-morpholinyl)-8-phenyl-4H-1-benzopyran-4-one inhibits the reaction [deuterohemin-alanyl-histidyl-threonyl-valyl-glutamyl-lysine inhibits the reaction [Glucose results in increased apoptotic process]], in Pancreas, Cell Line (PMID 24946264)
- 2-(4-morpholinyl)-8-phenyl-4H-1-benzopyran-4-one inhibits the reaction [Resveratrol inhibits the reaction [Glucose results in increased apoptotic process]], in PC12 Cells (PMID 25471227)
- 3-methyladenine inhibits the reaction [N-(1,3-benzodioxol-5-ylmethyl)-2,6-dichlorobenzamide inhibits the reaction [Glucose results in increased apoptotic process]], in Heart, Myoblasts, Cell Line (PMID 29128638)
- Acetylcysteine inhibits the reaction [Glucose results in increased apoptotic process], in Mesangial Cells, Cells, Cultured (PMID 18791325)
- Acetylcysteine inhibits the reaction [[Glucose results in increased apoptotic process] which results in increased abundance of Adenosine Triphosphate], in Mesangial Cells, Cells, Cultured (PMID 18791325)
- Acetylcysteine inhibits the reaction [[Glucose results in increased apoptotic process] which results in increased abundance of Malondialdehyde], in Mesangial Cells, Cells, Cultured (PMID 18791325)
- bafilomycin A1 inhibits the reaction [N-(1,3-benzodioxol-5-ylmethyl)-2,6-dichlorobenzamide inhibits the reaction [Glucose results in increased apoptotic process]], in Heart, Myoblasts, Cell Line (PMID 29128638)
- benzoylcarbonyl-aspartyl-glutamyl-valyl-aspartyl-fluoromethyl ketone inhibits the reaction [Glucose results in increased apoptotic process], in PC12 Cells (PMID 22524206)
- cobaltiprotoporphyrin inhibits the reaction [Glucose results in increased apoptotic process], in Myocytes, Cardiac, Cells, Cultured (PMID 24810525)
- deuterohemin-alanyl-histidyl-threonyl-valyl-glutamyl-lysine inhibits the reaction [Glucose results in increased apoptotic process], in Pancreas, Cell Line (PMID 24946264)
- diallyl trisulfide inhibits the reaction [Glucose results in increased apoptotic process], in Heart, Cell Line (PMID 23453443)
- diallyl trisulfide inhibits the reaction [Glucose results in increased apoptotic process], in Heart, Myocytes, Cardiac, Cells, Cultured (PMID 23453443)
- [Dithionite co-treated with Glucose deficiency] results in increased apoptotic process, in Brain, Neurons, Cells, Cultured (PMID 27238724)
- [Dithionite co-treated with Glucose deficiency] results in increased apoptotic process, in Cerebral Cortex, Oligodendroglia, Cells, Cultured (PMID 21803128)
- dorsomorphin inhibits the reaction [Resveratrol inhibits the reaction [Glucose results in increased apoptotic process]], in Myocytes, Cardiac, Cells, Cultured (PMID 26054749)
- gastrodin inhibits the reaction [Glucose results in increased apoptotic process], in Myocytes, Cardiac, Cell Line (PMID 33764184)
- Genistein inhibits the reaction [[Dithionite co-treated with Glucose deficiency] results in increased apoptotic process], in Brain, Neurons, Cells, Cultured (PMID 27238724)
- Glucose promotes the reaction [Dexamethasone results in increased apoptotic process], in Insulin-Secreting Cells, Cell Line, Tumor (PMID 18611438)
- Glucose results in decreased apoptotic process, in Cerebral Arteries, Muscle, Smooth, Vascular, Cells, Cultured (PMID 21413024)
- Glucose results in increased apoptotic process, in Retinal Vessels, Endothelial Cells, Cell Line (PMID 19146853)
- Glucose results in increased apoptotic process, in Pancreas, Cell Line (PMID 24946264)
- Glucose results in increased apoptotic process, in Mesangial Cells, Cells, Cultured (PMID 18791325)
- Glucose results in increased apoptotic process, in Insulin-Secreting Cells, Cells, Cultured (PMID 9837930)
- Glucose results in increased apoptotic process, in Heart, Cell Line (PMID 23453443)
- Glucose results in increased apoptotic process, in Heart, Myocytes, Cardiac, Cells, Cultured (PMID 23453443)
- Glucose results in increased apoptotic process, in Heart, Myoblasts, Cell Line (PMID 24399619, 24810525, 29128638)
- Glucose results in increased apoptotic process, in Myocytes, Cardiac, Cells, Cultured (PMID 24810525, 26054749)
- Glucose results in increased apoptotic process, in PC12 Cells (PMID 22524206, 25471227)
- Glucose results in increased apoptotic process, in Embryo, Mammalian, Hippocampus, Neurons, Cells, Cultured (PMID 27234048)
- Glucose results in increased apoptotic process, in Embryo, Mammalian, Myocytes, Cardiac, Cell Line (PMID 32935389)
- Glucose results in increased apoptotic process, in Myocytes, Cardiac, Cell Line (PMID 33764184)
- [Glucose results in increased apoptotic process] which results in increased abundance of Adenosine Triphosphate, in Mesangial Cells, Cells, Cultured (PMID 18791325)
- [Glucose results in increased apoptotic process] which results in increased abundance of Malondialdehyde, in Mesangial Cells, Cells, Cultured (PMID 18791325)
- HMOX1 protein affects the reaction [Propofol inhibits the reaction [Glucose results in increased apoptotic process]], in Heart, Myoblasts, Cell Line (PMID 24810525)
- Metformin inhibits the reaction [Glucose results in increased apoptotic process], in Heart, Myoblasts, Cell Line (PMID 30144576)
- N-(1,3-benzodioxol-5-ylmethyl)-2,6-dichlorobenzamide inhibits the reaction [Glucose results in increased apoptotic process], in Heart, Myoblasts, Cell Line (PMID 29128638)
- N-(2-(4-bromocinnamylamino)ethyl)-5-isoquinolinesulfonamide inhibits the reaction [2-(4-methoxyphenyl)ethyl-2-acetamido-2-deoxyglucopyranoside inhibits the reaction [[Oxygen co-treated with Glucose deficiency] results in increased apoptotic process]], in Hippocampus, Neurons, Cells, Cultured (PMID 24726522)
- naringin inhibits the reaction [Glucose results in increased apoptotic process], in Heart, Myoblasts, Cell Line (PMID 24399619)
- NFE2L2 mutant form inhibits the reaction [diallyl trisulfide inhibits the reaction [Glucose results in increased apoptotic process]], in Heart, Cell Line (PMID 23453443)
